Siroheme biosynthesis in Escherichia coli (strain UTI89 / UPEC)

Class: Porphyrin-containing compound metabolism

Sub-pathway: precorrin-2 from uroporphyrinogen III
Step 1 of 1: Siroheme synthase, gene cysG (UTI89_C3872), UniProt Q1R5R3, EC 2.1.1.107, 1.3.1.76, 4.99.1.4
  uroporphyrinogen III + 2 S-adenosyl-L-methionine = precorrin-2 + 2 S-adenosyl-L-homocysteine + H(+) [RHEA:32459]
  precorrin-2 + NAD(+) = sirohydrochlorin + NADH + 2 H(+) [RHEA:15613]
  siroheme + 2 H(+) = sirohydrochlorin + Fe(2+) [RHEA:24360]
  Function: Multifunctional enzyme that catalyzes the SAM-dependent methylations of uroporphyrinogen III at position C-2 and C-7 to form precorrin-2 via precorrin-1. Then it catalyzes the NAD-dependent ring dehydrogenation of precorrin-2 to yield sirohydrochlorin. Finally, it catalyzes the ferrochelation of sirohydrochlorin to yield siroheme.
  Evidence for the pathway: by sequence model

Sub-pathway: sirohydrochlorin from precorrin-2
Step 1 of 1: Siroheme synthase, gene cysG (UTI89_C3872), UniProt Q1R5R3, EC 2.1.1.107, 1.3.1.76, 4.99.1.4
  uroporphyrinogen III + 2 S-adenosyl-L-methionine = precorrin-2 + 2 S-adenosyl-L-homocysteine + H(+) [RHEA:32459]
  precorrin-2 + NAD(+) = sirohydrochlorin + NADH + 2 H(+) [RHEA:15613]
  siroheme + 2 H(+) = sirohydrochlorin + Fe(2+) [RHEA:24360]
  Function: Multifunctional enzyme that catalyzes the SAM-dependent methylations of uroporphyrinogen III at position C-2 and C-7 to form precorrin-2 via precorrin-1. Then it catalyzes the NAD-dependent ring dehydrogenation of precorrin-2 to yield sirohydrochlorin. Finally, it catalyzes the ferrochelation of sirohydrochlorin to yield siroheme.
  Evidence for the pathway: by sequence model

Sub-pathway: siroheme from sirohydrochlorin
Step 1 of 1: Siroheme synthase, gene cysG (UTI89_C3872), UniProt Q1R5R3, EC 2.1.1.107, 1.3.1.76, 4.99.1.4
  uroporphyrinogen III + 2 S-adenosyl-L-methionine = precorrin-2 + 2 S-adenosyl-L-homocysteine + H(+) [RHEA:32459]
  precorrin-2 + NAD(+) = sirohydrochlorin + NADH + 2 H(+) [RHEA:15613]
  siroheme + 2 H(+) = sirohydrochlorin + Fe(2+) [RHEA:24360]
  Evidence for the pathway: by sequence model
